Ligand: kisspeptin-13
Type: peptide

Targets:
kisspeptin receptor [KISS1R] (agonist, full agonist, selective; pKi 8.4; human; PMID 11457843)
kisspeptin receptor [Kiss1r] (agonist, full agonist; pKi 8.7; rat; PMID 11457843)